Data on one enzyme class from the literature (BRENDA)
Natural substrates and products in Bacillus cereus: ATP + D-alanine + poly(ribitol phosphate) -> AMP + diphosphate + O-D-alanyl-poly(ribitol phosphate) [Osman 2009, Luo 2014]
Substrates and products in Bacillus cereus: ATP + D-Ala + diphosphate -> ? [Du 2008]; ATP + L-Ala + diphosphate -> ? [Du 2008]; (D-alanyl)adenylate + holo-[D-alanyl-carrier protein] -> AMP + D-alanyl-[D-alanyl-carrier protein] [Luo 2014]; ATP + D-alanine -> (D-alanyl)adenylate + diphosphate [Luo 2014]; ATP + D-alanine + holo-[D-alaninyl-carrier protein] -> AMP + diphosphate + D-alanyl-[D-alanyl-carrier protein] [Luo 2014]; ATP + L-alanine + holo-[D-alaninyl-carrier protein] -> AMP + diphosphate + L-alanyl-[D-alanyl-carrier protein] [Luo 2014]; ATP + L-alanine + poly(ribitol phosphate) -> AMP + diphosphate + O-L-alanyl-poly(ribitol phosphate) (low activity) [Luo 2014]; the ATP and D-alanine substrates of the adenylation reaction are incorporated when the DltA enzyme cycles through its thiolation conformation [Luo 2014]
Cofactors in Bacillus cereus: ATP [Luo 2014]
Metals and ions in Bacillus cereus: Mg2+ [Osman 2009]
Activators (+) in Bacillus cereus: coenzyme A (CoA can mimic D-alanyl carrier protein DltC. The resulting Michaelis constants in the presence of saturating CoA for both ATP and D-alanine are reduced more than 10fold as compared to the values obtained in the absence of CoA. The presence of CoA also made DltA about 100fold more selective on D-alanine over L-alanine) [Luo 2014]
Inhibitors (-) in Bacillus cereus: 5'-O-[N-(D-alanyl)-sulfamoyl]adenosine [Luo 2014]
KM in Bacillus cereus: 1.1 mM for D-Ala (wild-tpye) [Du 2008]; 3.1 mM for D-Ala (mutant C269A) [Du 2008]; 6.6 mM for L-Ala (mutant C269A) [Du 2008]; 14.4 mM for L-Ala (wild-tpye) [Du 2008]; 0.01 mM for ATP (wild-type) [Osman 2009]; 0.06 mM for ATP (mutant R397Q) [Osman 2009]; 0.08 mM for ATP (mutant E298Q) [Osman 2009]; 0.75 mM for ATP (mutant D383N) [Osman 2009]; 0.02 mM for D-alanine (wild-type, thiol assay, presence of coenzyme A, pH 7.2, temperature not specified in the publication) [Luo 2014]; 0.03 mM for D-alanine (wild type enzyme, at pH 7.2 and 37°C) [Luo 2014]; 0.03 mM for D-alanine (wild-type, diphosphate assay, presence of coenzyme A, pH 7.2, temperature not specified in the publication) [Luo 2014]; 0.109 mM for L-alanine (wild-type, diphosphate assay, presence of coenzyme A, pH 7.2, temperature not specified in the publication) [Luo 2014]; 0.46 mM for ATP (wild type enzyme, at pH 7.2 and 37°C) [Luo 2014]; 0.5 mM for D-alanine (mutant C269A, diphosphate assay, presence of coenzyme A, pH 7.2, temperature not specified in the publication) [Luo 2014]; 0.5 mM for D-alanine (mutant enzyme C269A, at pH 7.2 and 37°C) [Luo 2014]; 1 mM for D-alanine (mutant C269A, thiol assay, presence of coenzyme A, pH 7.2, temperature not specified in the publication) [Luo 2014]; 8.8 mM for L-alanine (mutant C269A, diphosphate assay, presence of coenzyme A, pH 7.2, temperature not specified in the publication) [Luo 2014]; 8.8 mM for L-alanine (mutant enzyme C269A, at pH 7.2 and 37°C) [Luo 2014]; 20 mM for L-alanine (mutant C269A, thiol assay, presence of coenzyme A, pH 7.2, temperature not specified in the publication) [Luo 2014]; 48 mM for L-alanine (wild-type, thiol assay, presence of coenzyme A, pH 7.2, temperature not specified in the publication) [Luo 2014]; 109 mM for L-alanine (wild type enzyme, at pH 7.2 and 37°C) [Luo 2014]
kcat in Bacillus cereus: 0.025 s-1 for D-Ala (wild-tpye) [Du 2008]; 0.103 s-1 for D-Ala (mutant C269A) [Du 2008]; 0.11 s-1 for L-Ala (wild-tpye) [Du 2008]; 0.12 s-1 for L-Ala (mutant C269A) [Du 2008]; 0.011 s-1 for ATP (mutant R397Q) [Osman 2009]; 0.016 s-1 for ATP (mutant E298Q) [Osman 2009]; 0.097 s-1 for ATP (mutant D383N) [Osman 2009]; 0.215 s-1 for ATP (wild-type) [Osman 2009]; 0.14 s-1 for L-alanine (wild-type, thiol assay, presence of coenzyme A, pH 7.2, temperature not specified in the publication) [Luo 2014]; 0.18 s-1 for D-alanine (wild type enzyme, at pH 7.2 and 37°C) [Luo 2014]; 0.18 s-1 for D-alanine (wild-type, diphosphate assay, presence of coenzyme A, pH 7.2, temperature not specified in the publication) [Luo 2014]; 0.18 s-1 for D-alanine (wild-type, thiol assay, presence of coenzyme A, pH 7.2, temperature not specified in the publication) [Luo 2014]; 0.24 s-1 for ATP (wild type enzyme, at pH 7.2 and 37°C) [Luo 2014]; 0.26 s-1 for D-alanine (mutant C269A, diphosphate assay, presence of coenzyme A, pH 7.2, temperature not specified in the publication) [Luo 2014]; 0.26 s-1 for D-alanine (mutant enzyme C269A, at pH 7.2 and 37°C) [Luo 2014]; 0.28 s-1 for L-alanine (mutant C269A, diphosphate assay, presence of coenzyme A, pH 7.2, temperature not specified in the publication) [Luo 2014]; 0.28 s-1 for L-alanine (mutant enzyme C269A, at pH 7.2 and 37°C) [Luo 2014]; 0.32 s-1 for L-alanine (wild type enzyme, at pH 7.2 and 37°C) [Luo 2014]; 0.32 s-1 for L-alanine (wild-type, diphosphate assay, presence of coenzyme A, pH 7.2, temperature not specified in the publication) [Luo 2014]; 0.33 s-1 for D-alanine (mutant C269A, thiol assay, presence of coenzyme A, pH 7.2, temperature not specified in the publication) [Luo 2014]; 0.41 s-1 for L-alanine (mutant C269A, thiol assay, presence of coenzyme A, pH 7.2, temperature not specified in the publication) [Luo 2014]
kcat/KM in Bacillus cereus: 0.003 mM-1 s-1 for L-alanine (wild type enzyme, at pH 7.2 and 37°C) [Luo 2014]; 0.003 mM-1 s-1 for L-alanine (wild-type, diphosphate assay, presence of coenzyme A, pH 7.2, temperature not specified in the publication) [Luo 2014]; 0.003 mM-1 s-1 for L-alanine (wild-type, thiol assay, presence of coenzyme A, pH 7.2, temperature not specified in the publication) [Luo 2014]; 0.02 mM-1 s-1 for L-alanine (mutant C269A, thiol assay, presence of coenzyme A, pH 7.2, temperature not specified in the publication) [Luo 2014]; 0.03 mM-1 s-1 for L-alanine (mutant C269A, diphosphate assay, presence of coenzyme A, pH 7.2, temperature not specified in the publication) [Luo 2014]; 0.03 mM-1 s-1 for L-alanine (mutant enzyme C269A, at pH 7.2 and 37°C) [Luo 2014]; 0.05 mM-1 s-1 for ATP (wild type enzyme, at pH 7.2 and 37°C) [Luo 2014]; 0.33 mM-1 s-1 for D-alanine (mutant C269A, thiol assay, presence of coenzyme A, pH 7.2, temperature not specified in the publication) [Luo 2014]; 0.53 mM-1 s-1 for D-alanine (mutant C269A, diphosphate assay, presence of coenzyme A, pH 7.2, temperature not specified in the publication) [Luo 2014]; 0.53 mM-1 s-1 for D-alanine (mutant enzyme C269A, at pH 7.2 and 37°C) [Luo 2014]; 6.05 mM-1 s-1 for D-alanine (wild type enzyme, at pH 7.2 and 37°C) [Luo 2014]; 6.1 mM-1 s-1 for D-alanine (wild-type, diphosphate assay, presence of coenzyme A, pH 7.2, temperature not specified in the publication) [Luo 2014]; 9.2 mM-1 s-1 for D-alanine (wild-type, thiol assay, presence of coenzyme A, pH 7.2, temperature not specified in the publication) [Luo 2014]
Variants in Bacillus cereus: C269A (C269A mutation relaxes D-Ala preference. Km (mM): (D-Ala) 3.1, (L-Ala) 6.6, kcat (1/sec): (D-Ala) 0.103, (L-Ala) 0.12) [Du 2008]; D383N (mutant, an invariant amino residue in the ATP-binding pocket is choosen for mutagenesis studies) [Osman 2009]; E298Q (mutant, an invariant amino residue in the ATP-binding pocket is choosen for mutagenesis studies) [Osman 2009]; R397Q (mutant, an invariant amino residue in the ATP-binding pocket is choosen for mutagenesis studies) [Osman 2009]; C269A (the mutant shows strongly reduced activity compared to the wild type enzyme) [Luo 2014]; C269A (mutant displays a relaxed preference for D-alanine over L-alanine) [Luo 2014]
Crystal structure in Bacillus cereus: crystal structure of a DltA is determined at 2.0 A resolution in complex with the D-alanine adenylate intermediate of the first reaction. Despite the low level of sequence similarity, the DltA structure resembles known structures of adenylation domains such as the acetyl-CoA synthetase. The enantiomer selection appears to be enhanced by the medium-sized side chain of Cys-269 [Du 2008]; the crystal structure of Bacillus cereus D-alanyl carrier protein ligase (DltA) is determined in complex with ATP to 1.9 A resolution [Osman 2009]; hanging drop vapor diffusion method, using 0.1 M MgCl2, 0.5 M KCl, 16% (w/v) polyethylene glycol 3350 and 0.05 M HEPES-NaOH buffer at pH 7.2 [Luo 2014]; substrate-free form, to 1.9 A resolution, space group P21 [Luo 2014]
Cloning in Bacillus cereus: expressed in Escherichia coli as a His-tagged fusion protein [Du 2008]; the pET28a vector is used [Osman 2009]
Purification in Bacillus cereus: using Ni-NTA chromatography [Du 2008]; nickel affinity column chromatography and gel filtration [Luo 2014]
Natural substrates and products in Bacillus subtilis: ATP + D-alanine + poly(ribitol phosphate) -> AMP + diphosphate + O-D-alanyl-poly(ribitol phosphate) (the biosynthesis of D-alanyl-lipoteichoic acid requires four proteins that are encoded by the dlt operon. The synthesis starts with the selection of the D-Ala by the 57000 Da D-Ala-D-Ala carrier protein ligase (DltA). Following activation by DltA, D-Ala is transferred to the 10000 Da D-alanyl carrier protein DltC which can donate D-Ala to lipoteichoic acids with the help of DltB and DltD to mediate the surface charge of the bacterium) [May 2005]
Substrates and products in Bacillus subtilis: ATP + D-2-amino butyric acid + diphosphate -> ? (activity and specificity of DltA is investigated using the ATP-pyrophosphate exchange assay. Enzyme shows only minor activity 13% with D-amino butyric acid) [Yonus 2008]; ATP + D-Ala + diphosphate -> ? (activity and specificity of DltA is investigated using the ATP-pyrophosphate exchange assay. Enzyme is highly specific for cognate D-Ala substrate) [Yonus 2008]; ATP + D-Ser + diphosphate -> ? (activity and specificity of DltA is investigated using the ATP-pyrophosphate exchange assay. Enzyme shows only minor activity 13% with D-Ser) [Yonus 2008]
Inhibitors (-) in Bacillus subtilis: 5'-O-[N-(D-alanyl)-sulfamoyl]adenosine (inhibits D-Ala adenylylation by DltA in vitro) [May 2005]
Ki in Bacillus subtilis: 0.000232 mM for 5'-O-[N-(D-alanyl)-sulfamoyl]adenosine [May 2005]
Variants in Bacillus subtilis: C268A (mutant shows strong preference for D-Ala as a substrate, a high activity is also observed towards D-amino butyric acid (56%). Most significantly, the variant accepts the L-amino acids LAla (9.7%), L-amino butyric acid (6%) and L-Ser (7%). Turnover of D-Ser is reduced to 3%) [Yonus 2008]; C268D (mutant demonstrates a similar specificity profile to wild-type DltA, although with significantly lower activity) [Yonus 2008]
pH optimum in Bacillus subtilis: 7.8 (assay at) [Yonus 2008]
Temperature optimum in Bacillus subtilis: 37 °C (assay at) [Yonus 2008]
Crystal structure in Bacillus subtilis: protein is crystallized in the presence of substrates D-Ala, ATP and MgCl2. The structures of the reported DltA reveal the determinants for D-Ala substrate specificity, and confirm that the PCP-activating domains are able to adopt multiple conformational states, in this case corresponding to the thiolation reaction [Yonus 2008]
Cloning in Bacillus subtilis: overexpression of DltA and DltC in Escherichia coli [May 2005]; expressed in Escherichia coli as a His-tagged fusion protein [Yonus 2008]
Natural substrates and products in Lacticaseibacillus casei: D-Alanine + ATP + ? -> ? (biosynthesis of D-alanyl-lipoteichoic acid) [Heaton 1994]
Substrates and products in Lacticaseibacillus casei: ATP + D-Ala + acyl-carrier protein -> D-Alanyl-acyl-carrier protein + AMP + diphosphate (acyl carrier protein of E. coli, Vibrio harveyi, Saccharopolyspora erythraea, not of Bacillus subtilis, Spinacia oleracea) [Heaton 1994]; ATP + D-Ala + D-alanyl carrier protein -> D-Alanyl-D-alanyl carrier protein + AMP + diphosphate [Heaton 1994]
Activators (+) in Lacticaseibacillus casei: DTT (stimulation) [Heaton 1994]
Inhibitors (-) in Lacticaseibacillus casei: EDTA [Heaton 1994]
pH optimum in Lacticaseibacillus casei: 5-8 (substrates D-Ala + ATP + D-alanyl carrier protein) [Heaton 1994]; 6.6-7 (substrates D-Ala + ATP + acyl carrier protein of Escherichia coli) [Heaton 1994]
Thermal stability in Lacticaseibacillus casei: 45 °C (45% loss of activity in 15 min, ATP and/or D-alanyl carrier protein enhance thermostability, acyl carrier protein facilitates inactivation) [Heaton 1994]
Natural substrates and products in Streptococcus pneumoniae: additional information; comment, then products: the enzyme is required for incorporation of D-alanine in teichoic acids in Gram-positive bacteria, confering resistance to cationic antimicrobial peptides nisin and gallidermin in , enzymes of D-alanine metabolism are encoded in the dltA operon, a functional dlt operon confers resistance to nisin and gallidermin (not stated) [Kovacs 2006]
Substrates and products in Streptococcus pneumoniae: the enzyme is required for incorporation of D-alanine in teichoic acids in Gram-positive bacteria, confering resistance to cationic antimicrobial peptides nisin and gallidermin in , enzymes of D-alanine metabolism are encoded in the dltA operon, a functional dlt operon confers resistance to nisin and gallidermin; products: (not stated) [Kovacs 2006]
Inhibitors (-) in Streptococcus pneumoniae: a functional dlt operon confers resistance to nisin and gallidermin [Kovacs 2006]
Variants in Streptococcus pneumoniae: insertional inactivation of dltA in D39 and Rx yielded pairs of dltA-deficient and dltA-proficient strains, phenotypes with enhanced sensitivity to the cationic antimicrobial peptides nisin and gallidermin, overview [Kovacs 2006]
Cloning in Streptococcus pneumoniae: dltA, enzymes of D-alanine metabolism are encoded in the dltA operon, DNA and amino acid sequence determination and analysis, a functional dlt operon confers resistance to nisin and gallidermin [Kovacs 2006]
Organism in Streptococcus pneumoniae: laboratory strains R6, D39, and Rx,and the clinical isolate TIGR4, dltA operon, gene dltA [Kovacs 2006]
Natural substrates and products in Bacillus cereus DSM 31: ATP + D-alanine + poly(ribitol phosphate) -> AMP + diphosphate + O-D-alanyl-poly(ribitol phosphate) [Luo 2014]
Substrates and products in Bacillus cereus DSM 31: (D-alanyl)adenylate + holo-[D-alanyl-carrier protein] -> AMP + D-alanyl-[D-alanyl-carrier protein] [Luo 2014]; ATP + D-alanine -> (D-alanyl)adenylate + diphosphate [Luo 2014]; ATP + D-alanine + holo-[D-alaninyl-carrier protein] -> AMP + diphosphate + D-alanyl-[D-alanyl-carrier protein] [Luo 2014]; the ATP and D-alanine substrates of the adenylation reaction are incorporated when the DltA enzyme cycles through its thiolation conformation [Luo 2014]

Enzyme: EC 6.2.1.54: D-alanine-[D-alanyl-carrier protein] ligase.
MetaCyc pathways: ansatrienin biosynthesis; leinamycin biosynthesis; poly(glycerol phosphate) wall teichoic acid biosynthesis; poly(ribitol phosphate) wall teichoic acid biosynthesis I (B. subtilis); poly(ribitol phosphate) wall teichoic acid biosynthesis II (S. aureus); type I lipoteichoic acid biosynthesis (S. aureus); type IV lipoteichoic acid biosynthesis (S. pneumoniae)
Protein in Bacillus cereus: dltA (Q81G39) [Du 2008, Osman 2009, Luo 2014]
Names used in Bacillus cereus: BcDltA [Du 2008]; D-alanyl carrier protein ligase [Du 2008, Osman 2009, Luo 2014]; DltA [Osman 2009, Luo 2014]
Protein in Bacillus subtilis: studied in [May 2005]; dltA (P39581) [Yonus 2008]
Names used in Bacillus subtilis: D-alanine:D-alanyl carrier protein ligase [May 2005, Yonus 2008]; DltA [Yonus 2008]
Protein in Lacticaseibacillus casei: studied in [Heaton 1994]
Protein in Streptococcus pneumoniae: studied in [Kovacs 2006]
Names used in Streptococcus pneumoniae: D-alanine–D-alanyl carrier protein ligase [Kovacs 2006]; Dcl [Kovacs 2006]
Protein in Bacillus cereus DSM 31: dltA (Q81G39) [Luo 2014]

References:
[Heaton 1994] Heaton, M.P.; Neuhaus, F.C. Role of D-alanyl carrier protein in the biosynthesis of D-alanyl-lipoteichoic acid (1994), J. Bacteriol., 176, 681-690.
[May 2005] May, J.J.; Finking, R.; Wiegeshoff, F.; Weber, T.T.; Bandur, N.; Koert, U.; Marahiel, M.A. Inhibition of the D-alanine:D-alanyl carrier protein ligase from Bacillus subtilis increases the bacterium's susceptibility to antibiotics that target the cell wall (2005), FEBS J., 272, 2993-3003.
[Kovacs 2006] Kovacs, M.; Halfmann, A.; Fedtke, I.; Heintz, M.; Peschel, A.; Vollmer, W.; Hakenbeck, R.; Brueckner, R. A functional dlt operon, encoding proteins required for incorporation of D-alanine in teichoic acids in Gram-positive bacteria, confers resistance to cationic antimicrobial peptides in Streptococcus pneumoniae (2006), J. Bacteriol., 188, 5797-5805.
[Du 2008] Du, L.; He, Y.; Luo, Y. Crystal Structure and Enantiomer Selection by D-Alanyl Carrier Protein Ligase DltA from Bacillus cereus (2008), Biochemistry, 47, 11473-11480.
[Yonus 2008] Yonus, H.; Neumann, P.; Zimmermann, S.; May, J.J.; Marahiel, M.A.; Stubbs, M.T. Crystal structure of DltA: implications for the reaction mechanism of non-ribosomal peptide synthetase (NRPS) adenylation domains (2008), J. Biol. Chem., 283, 32484-32491.
[Osman 2009] Osman, K.T.; Du, L.; He, Y.; Luo, Y. Crystal structure of Bacillus cereus D-alanyl carrier protein ligase (DltA) in complex with ATP (2009), J. Mol. Biol., 388, 345-355.
[Luo 2014] Luo, Y.; Du, L. Thiolation-enhanced substrate recognition by D-alanyl carrier protein ligase DltA from Bacillus cereus (2014), F1000Res., 3, 106 .